myo18aa (ZFIN:ZDB-GENE-080425-5)
GO-CAM causal activity model. Organism: Danio rerio.

Annotated activities:
- myo18aa acts causally upstream of or within cell-matrix adhesion [PMID 27824130]
- myo18aa acts causally upstream of or within skeletal muscle fiber development [PMID 25160974]
- myo18aa acts causally upstream of or within Golgi organization [PMID 27824130]
- myo18aa acts causally upstream of or within skeletal myofibril assembly [PMID 25160974]